Text mining of the figure suggests these Homo sapiens genes: TLR4, TLR2, NLRP3

Caption: Pathological characteristics and related pathogenesis of gouty nephropathy ① In a hyperuricemic environment, multiple stimuli can activate the NF-κB signaling pathway. This pathway upregulates the expression of pro-inflammatory factors, chemokines, and adhesion molecules, further leading to neutrophil infiltration. ② During NETosis, the activation of NADPH oxidase generates a large amount of ROS. ③ The components of NETs and the excessive production of reactive oxygen species contribute to the development of renal fibrosis, which further results in renal injury
Paper: Study on the pro-inflammatory injury of neutrophil extracellular traps in gouty nephropathy. Shuliang Pu, et al. Front Immunol. 2026 Apr 29;17(NA). PMC13167567, F1
Pathway figure: Pathological characteristics and related pathogenesis of gouty nephropathy ① In a hyperuricemic environment, multiple stimuli can activate the NFKB signaling pathway
